Relations of Homo sapiens CTSA in Comparative Toxicogenomics Database, through Pathway Commons

CTSA controls consumption of remdesivir [PMID 34774545].
CTSA is affected by 2,3,7,8-tetrachlorodibenzodioxine [PMID 20106945, 21632981, 33387578]; 4,4'-sulfonyldiphenol [PMID 34186270]; Arsenic Trioxide [PMID 15725085, 20458559]; Bisphenol B [PMID 34186270]; Delta(9)-tetrahydrocannabinol [PMID 29691375]; Lactic Acid [PMID 30851411]; Selenium [PMID 19244175]; T-2 toxin [PMID 31863870]; aflatoxin B1 [PMID 30157460]; all-trans-retinoic acid [PMID 23724009, 33167477]; aristolochic acid A [PMID 33212167]; atrazine [PMID 22378314]; bisphenol A [PMID 29275510, 30248606, 31601247, 34186270, 34585602]; bisphenol F [PMID 34186270]; butanal [PMID 26079696]; chloroquine [PMID 30821613]; cisplatin [PMID 27392435]; cyclosporin A [PMID 25562108]; doxorubicin [PMID 29385562, 29803840]; glycidyl methacrylate [PMID 36641056]; ivermectin [PMID 32959892]; paracetamol [PMID 25704631]; quizartinib [PMID 30821613]; sodium arsenite [PMID 20816728]; tamibarotene [PMID 17229644].
CTSA is affected by temozolomide [PMID 31758290]; valproic acid [PMID 23179753, 27188386].